Regulated entity: Viral_budding
Type: phenotype
Organism: Homo sapiens
Identifier: SIGNOR-PH125

Curated causal relations that act on it:
1. CHMP2A (Charged multivesicular body protein 2a) up-regulates Viral_budding (phenotype) (indirect).
  Evidence (PMID 30989108; in vitro): ESCRT-III has been proposed to assemble inside the membrane neck formed at a late stage of a budding vesicle or an enveloped virus. The membrane neck needs to be constricted to proceed to membrane fission, thereby splitting the vesicle or virus from the cellular membrane. CHMP2A and CHMP3 are engaged late in ESCRT-III assembly, recruit VPS4 (31, 42), and block Snf7 (CHMP4) polymerization
2. CHMP3 (Charged multivesicular body protein 3) up-regulates Viral_budding (phenotype) (indirect).
  Evidence (PMID 30989108; in vitro): ESCRT-III has been proposed to assemble inside the membrane neck formed at a late stage of a budding vesicle or an enveloped virus. The membrane neck needs to be constricted to proceed to membrane fission, thereby splitting the vesicle or virus from the cellular membrane. CHMP2A and CHMP3 are engaged late in ESCRT-III assembly, recruit VPS4 (31, 42), and block Snf7 (CHMP4) polymerization
3. ESCRT-III (complex: CHMP2A, CHMP1B, CHMP7, CHMP4C, CHMP6, CHMP4A, CHMP4B, CHMP1A, CHMP5, CHMP2B, CHMP3) up-regulates Viral_budding (phenotype) (indirect).
  Evidence (PMID 26775243; Homo sapiens): The ESCRT machinery drives a diverse collection of membrane remodeling events, including multivesicular body biogenesis, release of enveloped retroviruses and both reformation of the nuclear envelope and cytokinetic abscission during mitotic exit.